sulfolactate degradation I (MetaCyc pathway; reactions matched in BKMS-react)

- (2R)-sulfolactate sulfo-lyase (EC 4.4.1.24): (2R)-3-sulfolactate = pyruvate + hydrogensulfite
   note: natural substrates
   ids: KEGG R07633; MetaCyc RXN-11691; BRENDA BR48704
-   (2R)-3-sulfolactate dehydrogenase (NADP+) (EC 1.1.1.338); L-2-hydroxycarboxylate dehydrogenase [NAD(P)+] (EC 1.1.1.375): (2R)-3-sulfolactate + NADP+ = 3-sulfopyruvate + NADPH + H+
   note: natural substrates
   ids: KEGG R07137; MetaCyc RXN-11690,RXN-15670; BRENDA BR50231
- D-2-hydroxyacid dehydrogenase (NADP+) (EC 1.1.1.272); (S)-sulfolactate dehydrogenase (EC 1.1.1.310); L-2-hydroxycarboxylate dehydrogenase (NAD+) (EC 1.1.1.337); L-2-hydroxycarboxylate dehydrogenase [NAD(P)+] (EC 1.1.1.375): (2S)-3-sulfolactate + NAD+ = 3-sulfopyruvate + NADH + H+
   note: see R05694(NADPH); natural substrates
   ids: KEGG R05693; MetaCyc RXN-11689; SABIO-RK 5289; BRENDA BR49409
Gene names in square brackets are Swiss-Prot proteins with that EC number.